MNXR197107: RXN-8262.c

Reaction: S-adenosyl-L-homocysteine (MNXM1102167) + H(+) (MNXM1) + isorhamnetin (MNXM8774) = S-adenosyl-L-methionine (MNXM1363767) + quercetin (MNXM620)
Mass and charge balanced.
Compounds:
- S-adenosyl-L-homocysteine (MNXM1102167; chebi:57856), C14H20N6O5S, charge 0, SMILES NC1=NC=NC2=C1N=CN2[C@@H]1O[C@H](CSCC[C@H]([NH3+])C(=O)[O-])[C@@H](O)[C@H]1O
- H(+) (MNXM1; mnx:PROTON), H, charge 1, SMILES [H+]
- isorhamnetin (MNXM8774; chebi:144055), C16H11O7, charge -1, SMILES COC1=C(O)C=CC(C2=C(O)C(=O)C3=C(C=C([O-])C=C3O)O2)=C1
- S-adenosyl-L-methionine (MNXM1363767; chebi:59789), C15H23N6O5S, charge 1, SMILES C[S+](CC[C@H]([NH3+])C(=O)[O-])C[C@H]1O[C@@H](N2C=NC3=C2N=CN=C3N)[C@H](O)[C@@H]1O
- quercetin (MNXM620; chebi:57694), C15H9O7, charge -1, SMILES O=C1C(O)=C(C2=CC(O)=C(O)C=C2)OC2=C1C(O)=CC([O-])=C2
EC numbers: 2.1.1.-; 2.1.1.398 (isoflavone 3'-O-methyltransferase); 2.1.1.42 (flavone 3'-O-methyltransferase)

The same reaction in each source database:
- MetaCyc RXN-8262: S-adenosyl-L-methionine + quercetin => H+ + isorhamnetin + S-adenosyl-L-homocysteine
- Rhea 60944: quercetin + S-adenosyl-L-methionine = isorhamnetin + S-adenosyl-L-homocysteine + H(+)
- ModelSEED rxn24726 (RXN-8262.c): S-Adenosyl-L-methionine + Quercetin = S-Adenosyl-homocysteine + H+ + Isorhamnetin
